Dermatan (cpd19014) in ModelSEED biochemistry

formula C14H20NO11R2, charge -1

Synonyms: Dermatan L-iduronate

KEGG C01490

Formed in:
- Chondroitin <=> Dermatan (rxn39444)
Consumed in:
- 3-phosphoadenylylsulfate + Dermatan <=> Adenosine 3-5-bisphosphate + H+ + Dermatan 6'-sulfate (rxn39803)
- 3-phosphoadenylylsulfate + Dermatan <=> Adenosine 3-5-bisphosphate + H+ + dermatan 4'-sulfate (rxn52544)